# Agrin (AGRN, UniProt O00468)

Organism: Homo sapiens

## Function
Isoform 1: heparan sulfate basal lamina glycoprotein that plays a central role in the formation and the maintenance of the neuromuscular junction (NMJ) and directs key events in postsynaptic differentiation. Component of the AGRN-LRP4 receptor complex that induces the phosphorylation and activation of MUSK. The activation of MUSK in myotubes induces the formation of NMJ by regulating different processes including the transcription of specific genes and the clustering of AChR in the postsynaptic membrane. Calcium ions are required for maximal AChR clustering. AGRN function in neurons is highly regulated by alternative splicing, glycan binding and proteolytic processing. Modulates calcium ion homeostasis in neurons, specifically by inducing an increase in cytoplasmic calcium ions. Functions differentially in the central nervous system (CNS) by inhibiting the alpha(3)-subtype of Na+/K+-ATPase and evoking depolarization at CNS synapses. This secreted isoform forms a bridge, after release from motor neurons, to basal lamina through binding laminin via the NtA domain.

## Regulation
Agrin activates (+) Dystroglycan
Agrin activates (+) Muscle, skeletal receptor tyrosine-protein kinase
Agrin activates (+) Laminin